iRhto1108C (BioModels MODEL2408140001): Purine metabolism
Organism: an unnamed organism
69 reactions and 88 genes.
The model assigns no subsystems; reactions are grouped by the KEGG pathway of their KEGG reaction, so a group may be only a fragment of its pathway.

- 3',5'-cyclic GMP + H2O => GMP + H+ in the cytoplasm. 3',5'-cyclic-nucleotide phosphodiesterase (EC 3.1.4.17), encoded by PDE2 [rt3419].
- ATP + GMP => ADP + GDP in the cytoplasm. guanylate kinase (EC 2.7.4.8), encoded by GUK1 [rt3157] or RUD3 [rt3670].
- adenine + H2O + H+ => hypoxanthine + ammonium in the cytoplasm. adenine deaminase (EC 3.5.4.4), encoded by AAH1 [rt8364] or rt3300.
- inosine + phosphate <=> hypoxanthine + alpha-D-ribose 1-phosphate in the cytoplasm. inosine phosphorylase (EC 2.4.2.1), encoded by PNP1 [rt7908].
- H2O + hypoxanthine + NAD <=> H+ + NADH + 9H-xanthine in the cytoplasm. hypoxanthine:NAD+ oxidoreductase (EC 1.17.1.4), encoded by rt7594.
- PRPP + 9H-xanthine => diphosphate + xanthosine-5-phosphate in the cytoplasm. xanthine phosphoribosyltransferase (EC 2.4.2.8), encoded by XPT1 [rt4077].
- ATP + L-glutamine + H2O + xanthosine-5-phosphate => AMP + L-glutamate + GMP + 2 H+ + diphosphate in the cytoplasm. GMP synthase (EC 6.3.5.2), encoded by GUA1 [rt7388].
- H2O + xanthosine-5-phosphate => phosphate + xanthosine in the cytoplasm. 5'-nucleotidase (XMP) (EC 3.1.3.5), no gene assigned.
- H2O + NAD + 9H-xanthine <=> H+ + NADH + Urate in the cytoplasm. xanthine:NAD+ oxidoreductase (EC 1.17.1.4), encoded by rt7594.
- H2O + oxygen + Urate => 5-Hydroxyisourate + hydrogen peroxide in the cytoplasm. urate:oxygen oxidoreductase (EC 1.7.3.3), encoded by rt2202.
- alpha-D-ribose 1-phosphate <=> ribose-5-phosphate in the cytoplasm. phosphopentomutase (EC 5.4.2.2), encoded by PGM3_rt [rt5343] or PGM2,PGM1 [rt1591].
- ATP + ribose-5-phosphate => AMP + H+ + PRPP in the cytoplasm. phosphoribosylpyrophosphate synthetase (EC 2.7.6.1), encoded by PRS3 [rt2777] and PRS2 [rt8224].
- adenine + PRPP => AMP + diphosphate in the cytoplasm. adenine phosphoribosyltransferase (EC 2.4.2.7), encoded by APT1 [rt7825].
- L-glutamine + H2O + PRPP => L-glutamate + diphosphate + 5-phosphoribosylamine in the cytoplasm. phosphoribosylpyrophosphate amidotransferase (EC 2.4.2.14), encoded by ADE4 [rt6932].
- ATP + L-glycine + 5-phosphoribosylamine => ADP + 5-phospho-ribosyl-glycineamide + H+ + phosphate in the cytoplasm. phosphoribosylglycinamidine synthetase (EC 6.3.4.13), encoded by ADE5,7 [rt5891].
- 10-formyl-THF + 5-phospho-ribosyl-glycineamide => 5'-phosphoribosyl-N-formylglycineamide + H+ + THF in the cytoplasm. glycinamide ribotide transformylase (EC 2.1.2.2), encoded by ADE8 [rt5227].
- ATP + 5'-phosphoribosyl-N-formylglycineamide + L-glutamine + H2O => ADP + 5'-phosphoribosyl-N-formylglycineamidine + L-glutamate + H+ + phosphate in the cytoplasm. 5'-phosphoribosylformyl glycinamidine synthetase (EC 6.3.5.3), encoded by ADE6 [rt6665].
- ATP + 5'-phosphoribosyl-N-formylglycineamidine => ADP + 5'-phosphoribosyl-5-aminoimidazole + H+ + phosphate in the cytoplasm. phopshoribosylaminoimidazole synthetase (EC 6.3.3.1), encoded by ADE5,7 [rt5891].
- 5'-phosphoribosyl-5-aminoimidazole + ATP + CO2 + H2O => phosphoribosyl-carboxy-aminoimidazole + ADP + 3 H+ + phosphate in the cytoplasm. phosphoribosylaminoimidazole-carboxylase (EC 4.1.1.21), encoded by ADE2 [rt3764].
- phosphoribosyl-carboxy-aminoimidazole + L-aspartate + ATP => 5'-phosphoribosyl-4-(N-succinocarboxamide)-5-aminoimidazole + ADP + H+ + phosphate in the cytoplasm. phosphoribosyl amino imidazolesuccinocarbozamide synthetase (EC 6.3.2.6), encoded by ADE1 [rt0852].
- 5'-phosphoribosyl-4-(N-succinocarboxamide)-5-aminoimidazole => AICAR + fumarate in the cytoplasm. adenylosuccinate lyase (AICAR) (EC 4.3.2.2), encoded by ADE13 [rt7437].
- 10-formyl-THF + AICAR <=> phosphoribosyl-formamido-carboxamide + THF in the cytoplasm. phosphoribosylaminoimidazolecarboxamide formyltransferase (EC 2.1.2.3), encoded by ADE17,ADE16 [rt4053].
- phosphoribosyl-formamido-carboxamide <=> H2O + IMP in the cytoplasm. inosine monophosphate cyclohydrolase (EC 2.1.2.3), encoded by ADE17,ADE16 [rt4053].
- L-aspartate + GTP + IMP => adenylo-succinate + GDP + 2 H+ + phosphate in the cytoplasm. adenylosuccinate synthase (EC 6.3.4.4), encoded by ADE12 [rt3802].
- adenylo-succinate <=> AMP + fumarate in the cytoplasm. adenylosuccinate lyase (EC 4.3.2.2), encoded by ADE13 [rt7437].
- H2O + IMP + NAD => H+ + NADH + xanthosine-5-phosphate in the cytoplasm. IMP dehydrogenase (EC 1.1.1.205), encoded by IMD4,IMD2 [rt0027].
- guanine + PRPP => GMP + diphosphate in the cytoplasm. guanine phosphoribosyltransferase (EC 2.4.2.8), encoded by APT1 [rt7825] or XPT1 [rt4077].
- guanosine + phosphate <=> guanine + alpha-D-ribose 1-phosphate in the cytoplasm. guanosine phosphorylase (EC 2.4.2.1), encoded by PNP1 [rt7908].
- guanine + H2O + H+ => ammonium + 9H-xanthine in the cytoplasm. guanine deaminase (EC 3.5.4.3), encoded by GUD1 [rt0682] or rt3492 or rt1340.
- AMP + H2O + H+ => IMP + ammonium in the cytoplasm. adenosine monophosphate deaminase (EC 3.5.4.6), encoded by AMD1 [rt3101].
- ATP => 3',5'-cyclic AMP + diphosphate in the cytoplasm. adenylate cyclase (EC 4.6.1.1), encoded by CYR1 [rt4919].
- 3',5'-cyclic AMP + H2O => AMP + H+ in the cytoplasm. 3',5'-cyclic-nucleotide phosphodiesterase (EC 3.1.4.17), encoded by PDE1 [rt5322] or PDE2 [rt3419].
- AMP + ATP => 2 ADP in the cytoplasm. adenylate kinase (EC 2.7.4.3), encoded by ADK1 [rt7128] or FAP7 [rt3932].
- AMP + ATP => 2 ADP in the mitochondrion. adenylate kinase (EC 2.7.4.3), encoded by ADK2 [rt6761] or ADK1 [rt7128].
- allantoin + H2O <=> allantoate + H+ in the cytoplasm. allantoinase, reaction (EC 3.5.2.5), encoded by DAL1 [rt3516].
- ADP + ATP + H+ => P(1),P(4)-bis(5'-adenosyl) tetraphosphate + phosphate in the cytoplasm. ATP adenylyltransferase (EC 2.7.7.53), encoded by rt5328 or APA2 [rt8184].
- P(1),P(4)-bis(5'-adenosyl) tetraphosphate + H2O <=> 2 ADP + 2 H+ in the cytoplasm. Ap4A hydrolase (EC 3.6.1.41), encoded by HNT2 [rt0084].
- ATP [cytoplasm] + H2O [cytoplasm] => ADP [cytoplasm] + H+ [extracellular] + phosphate [cytoplasm]. ATPase (EC 3.6.3.6), encoded by PMA1 [rt7216] or PMA2 [rt5249] or YND1 [rt0602]. PMID 22488179. stoichiometry or proton pump efficiency was based on S. cerevisiae PMA1 study
- ATP + dGMP <=> ADP + dGDP in the cytoplasm. deoxyguanylate kinase (dGMP:ATP) (EC 2.7.4.8), encoded by GUK1 [rt3157] or RUD3 [rt3670].
- ATP + dGDP => ADP + dGTP in the cytoplasm. nucleoside diphosphate kinase (EC 2.7.4.6), encoded by YNK1 [rt7311] or rt0575.
- ATP + GDP => ADP + GTP in the cytoplasm. nucleoside diphosphate kinase (EC 2.7.4.6), encoded by YNK1 [rt7311] or rt0575.
- ATP + IDP => ADP + ITP in the cytoplasm. nucleoside diphosphate kinase (EC 2.7.4.6), encoded by YNK1 [rt7311] or rt0575.
- ATP + dIDP => ADP + dITP in the cytoplasm. nucleoside diphosphate kinase (EC 2.7.4.6), encoded by YNK1 [rt7311] or rt0575.
- GDP + H2O => GMP + H+ + phosphate in the Golgi. nucleoside-diphosphatase (GDP), Golgi (EC 3.6.1.42), encoded by GDA1 [rt1437].
- guanosine + phosphate <=> guanine + alpha-D-ribose 1-phosphate in the mitochondrion. guanosine phosphorylase (EC 2.4.2.1), encoded by PNP1 [rt7908].
- ADP + H+ + phosphoenolpyruvate => ATP + pyruvate in the cytoplasm. pyruvate kinase (EC 2.7.1.40), encoded by CDC19 [rt4634].
- ADP + TRX1 => dADP + H2O + TRX1 disulphide in the cytoplasm. ribonucleotide reductase (ADP) (EC 1.17.4.1), encoded by RNR1 [rt2922] and (RNR2 [rt5869] or (RNR2 [rt5869] and rt2804)) and TRX2 [rt6971].
- ATP + dADP => ADP + dATP in the cytoplasm. nucleoside diphosphate kinase (EC 2.7.4.6), encoded by YNK1 [rt7311] or rt0575.
- ATP + dAMP <=> ADP + dADP in the cytoplasm. deoxyadenylate kinase (EC 2.7.4.3), encoded by FAP7 [rt3932].
- ADP + TRX1 => dADP + H2O + TRX1 disulphide in the nucleus. ribonucleotide reductase (ADP) (EC 1.17.4.1), encoded by RNR1 [rt2922] and (RNR2 [rt5869] or (RNR2 [rt5869] and rt2804)) and TRX2 [rt6971].
- GDP + TRX1 => dGDP + H2O + TRX1 disulphide in the cytoplasm. ribonucleotide reductase (GDP) (EC 1.17.4.1), encoded by RNR1 [rt2922] and (RNR2 [rt5869] or (RNR2 [rt5869] and rt2804)) and TRX2 [rt6971].
- GDP + TRX1 => dGDP + H2O + TRX1 disulphide in the nucleus. ribonucleotide reductase (GDP) (EC 1.17.4.1), encoded by RNR1 [rt2922] and (RNR2 [rt5869] or (RNR2 [rt5869] and rt2804)) and TRX2 [rt6971].
- ATP + H+ + sulphate => 5'-adenylyl sulfate + diphosphate in the cytoplasm. sulfate adenylyltransferase (EC 2.7.7.4), encoded by MET3 [rt5075].
- 5'-adenylyl sulfate + ATP => ADP + H+ + 3'-phospho-5'-adenylyl sulfate in the cytoplasm. adenylyl-sulfate kinase (EC 2.7.1.25), encoded by MET14 [rt0341].
- AMP + H2O => adenosine + phosphate in the cytoplasm. 5'-nucleotidase (AMP) (EC 3.1.3.5), no gene assigned.
- adenosine + H2O + H+ => inosine + ammonium in the cytoplasm. adenosine deaminase (EC 3.5.4.4), encoded by AAH1 [rt8364].
- ATP + inosine => ADP + H+ + IMP in the cytoplasm. insosine kinase (EC 2.7.1.73), no gene assigned.
- adenosine + ATP => ADP + AMP + H+ in the cytoplasm. adenosine kinase (EC 2.7.1.20), encoded by ADO1 [rt0017].
- dAMP + H2O => 2'-deoxyadenosine + phosphate in the cytoplasm. 5'-nucleotidase (dAMP) (EC 3.1.3.5), no gene assigned.
- 2'-deoxyadenosine + H2O + H+ => 2'-deoxyinosine + ammonium in the cytoplasm. deoxyadenosine deaminase (EC 3.5.4.4), encoded by AAH1 [rt8364].
- dGMP + H2O => 2'-deoxyguanosine + phosphate in the cytoplasm. 5'-nucleotidase (dGMP) (EC 3.1.3.5), no gene assigned.
- ATP + guanosine => ADP + GMP + H+ in the cytoplasm. guanosine kinase (EC 2.7.1.73), no gene assigned.
- ATP [cytoplasm] + H2O [cytoplasm] + H+ [cytoplasm] => ADP [cytoplasm] + 2 H+ [vacuole] + phosphate [cytoplasm]. V-ATPase (EC 3.6.3.14), encoded by VMA2 [rt2696] and VMA1 [rt6983] and VMA3 [rt1380] and VMA8 [rt6603] and VMA7 [rt7595] and VMA16 [rt3035] and VMA10 [rt8029] and VMA5 [rt0842] and VMA6 [rt2749] and VPH1,STV1 [rt6941] and VMA4 [rt1254] and VMA11 [rt2657] and VMA13 [rt2684] and VMA9 [rt2434].
- H2O + 2 H+ + Urea CH4N2O <=> CO2 + 2 ammonium in the cytoplasm. urease (EC 3.5.1.5), encoded by rt2839.
- P1,P3-bis(5'-adenosyl) triphosphate + H2O => ADP + AMP + 2 H+ in the cytoplasm. dinucleosidetriphosphatase (EC 3.6.1.29), encoded by rt4736.
- Guanosine 3'-diphosphate 5'-triphosphate + H2O => H+ + phosphate + Guanosine 3',5'-bis(diphosphate) in the cytoplasm. Guanosine-5'-triphosphate,3'-diphosphate diphosphatase (EC 3.6.1.11), encoded by ILV3 [rt6258] or rt1567.
- H2O + Guanosine 3',5'-bis(diphosphate) => GDP + H+ + diphosphate in the cytoplasm. Guanosine-3',5'-bis(diphosphate) 3'-diphosphatase (EC 3.1.7.2), encoded by rt8139.
- ADP-ribose + H2O => AMP + 2 H+ + ribose-5-phosphate in the mitochondrion. ADP-ribose diphosphatase (EC 3.6.1.13), encoded by YSA1 [rt8143].
- 3 ADP [mitochondrion] + 10 H+ [cytoplasm] + 3 phosphate [mitochondrion] => 3 ATP [mitochondrion] + 3 H2O [mitochondrion] + 7 H+ [mitochondrion]. ATP synthase (EC 3.6.3.14), encoded by ATP1 [rt7991] and ATP2 [rt7221] and ATP3 [rt3590] and ATP4 [rt6418] and ATP5 [rt5056] and ATP6 [rtmATP6] and ATP7 [rt6544] and ATP8 [rtmATP8] and ATP9 [rtmATP9] and ATP14 [rt2306] and ATP_epsilon_rt [rt5474] and ATP16 [rt3599] and ATP18 [rt5391] and ((TIM11 [rt7512] and ATP2 [rt7221]) or ATP20 [rt0712] or (TIM11 [rt7512] and ATP17 [rt1572] and VMA9 [rt2434])). PMID 20858734. ATP synthase stoichiometry is fixed to S. cerevisiae complex structure including 10 c ring for proton and 3 alpha beta subunits for ATP

Genes: PDE1, PDE2, ADE6, AAH1, rt3300, APT1, ADO1, AMD1, CYR1, ADK1, FAP7, ADK2, ADE13, ADE12, MET14, DAL1, HNT2, rt5328, APA2, PMA1, PMA2, YND1, GUK1, RUD3, ADE8, GUA1, GUD1, rt3492, rt1340, YNK1, rt0575, GDA1, ADE5,7, PGM3_rt, PGM2,PGM1, ADE1, ADE2, ADE4, PNP1, CDC19, RNR1, RNR2, rt2804, TRX2, MET3, XPT1, ADE17,ADE16, IMD4,IMD2, VMA2, VMA1, VMA3, VMA8, VMA7, VMA16, VMA10, VMA5, VMA6, VPH1,STV1, VMA4, VMA11, VMA13, VMA9, rt2202, rt7594, rt2839, rt4736, ILV3, rt1567, rt8139, YSA1, ATP1, ATP2, ATP3, ATP4, ATP5, ATP6, ATP7, ATP8, ATP9, ATP14, ATP_epsilon_rt, ATP16, ATP18, TIM11, ATP20, ATP17, PRS3, PRS2